stk25a (ZFIN:ZDB-GENE-041010-92)
GO-CAM causal activity model. Organism: Danio rerio.

Annotated activities:
- stk25a acts causally upstream of or within heart development [genetic interaction: PMID 20592472]
- stk25a acts causally upstream of or within axis elongation [mutant phenotype: PMID 22182521]